# References for The potassium-selective Hexyl-Benzoureido-15-Crown-5-Ether Ion Channel (HBEC) Family (TC 1.D.54)

Gilles, A. and M. Barboiu. (2015). Highly selective artificial K+-channels: an example of selectivity in-duced transmembrane potential. J. Am. Chem. Soc. [Epub: Ahead of Print]
Li, N., F. Chen, J. Shen, H. Zhang, T. Wang, R. Ye, T. Li, T.P. Loh, Y.Y. Yang, and H. Zeng. (2020). Buckyball-Based Spherical Display of Crown Ethers for Custom Design of Ion Transport Selectivity. J. Am. Chem. Soc. 142: 21082-21090.
Li, Y.H., S. Zheng, Y.M. Legrand, A. Gilles, A. Van der Lee, and M. Barboiu. (2018). Structure-Driven Selection of Adaptive Transmembrane Na Carriers or K Channels. Angew Chem Int Ed Engl. [Epub: Ahead of Print]